Rhodoquinols (cpd36961) in ModelSEED biochemistry

formula C13H18NO3R, charge 0; SMILES *C/C(C)=C/Cc1c(C)c(O)c(N)c(OC)c1O

Synonyms: a rhodoquinol

MetaCyc Rhodoquinols

Formed in:
- 2 H+ + 2 e- + Rhodoquinones <=> Rhodoquinols (rxn43466)
- Succinate [inside] + Rhodoquinones [outside] <=> Fumarate [inside] + Rhodoquinols [outside] (rxn58821)
- 2 H+ [inside] + 2 e- [outside] + Rhodoquinones [outside] <=> Rhodoquinols [outside] (rxn59175)
Consumed in:
- Fumarate + Rhodoquinols <=> Succinate + Rhodoquinones (rxn41190, EC 1.3.5.4)